GMP biosynthesis via salvage pathway in Rhodopseudomonas palustris (strain BisB5)

Class: Purine metabolism

Sub-pathway: GMP from guanine
Step 1 of 1: Xanthine-guanine phosphoribosyltransferase, gene gpt (RPD_2243), UniProt Q138L1, EC 2.4.2.-, 2.4.2.22
  guanine + 5-phospho-alpha-D-ribose 1-diphosphate => GMP + diphosphate [RHEA:25424]
  xanthine + 5-phospho-alpha-D-ribose 1-diphosphate => XMP + diphosphate [RHEA:10800]
  hypoxanthine + 5-phospho-alpha-D-ribose 1-diphosphate => IMP + diphosphate [RHEA:17973]
  Cofactors: Mg(2+)
  Location: Cell inner membrane; Peripheral membrane protein
  Evidence for the pathway: by sequence model
